Pathway figure: How neutrophil metabolism affects bacterial killing
Paper: How neutrophil metabolism affects bacterial killing. Juliana E. Toller-Kawahisa, et al. Open Biol. 2022 Nov;12(11):220248. PMC9682436, F1

Caption: Key metabolic pathways for neutrophil activation. Glycolysis is the major metabolic pathway in neutrophils. Glucose gets inside the cell through GLUT. Once in the cytoplasm, glucose is rapidly phosphorylated to G6P, that is ultimately converted into lactate. G6P can also fuel the PPP to provide NADPH, which is important for some neutrophil functions. Glucose can be stored as glycogen in neutrophil cytoplasm, which is metabolized to glucose to sustain neutrophil function when low glucose is available in the environment. Mitochondrial metabolism is especially important during neutrophils differentiation, as will be discussed further in this review. GLUT, glucose transporter; HK, hexokinase; G6P, glucose-6-phosphate; PPP, pentose phosphate pathway; G6PD, G6P dehydrogenase; 6PGL, 6-phosphogluconolactone; 6PGA, 6-phosphogluconate; ribu-5-P, ribulose-5-phosphate; NADPH, nicotinamide adenine dinucleotide phosphate; TCA, tricarboxylic acid cycle; OXPHOS, oxidative phosphorylation; FFA, free fat acid.
